Equation: taurochenodeoxycholate + reduced [NADPH--hemoprotein reductase] + O2 = taurohyocholate + oxidized [NADPH--hemoprotein reductase] + H2O + H(+)
Left side:
- taurochenodeoxycholate: CHEBI:9407; formula C26H44NO6S, charge -1; SMILES C[C@H](CCC(=O)NCCS(=O)(=O)[O-])[C@H]1CC[C@H]2[C@@H]3[C@H](O)C[C@@H]4C[C@H](O)CC[C@]4(C)[C@H]3CC[C@]12C
- reduced [NADPH--hemoprotein reductase]: GENERIC:11964; reactive part FMNH2 (CHEBI:57618)
- O2 [dioxygen]: CHEBI:15379; formula O2, charge 0; SMILES O=O
Right side:
- taurohyocholate: CHEBI:58874; formula C26H44NO7S, charge -1; SMILES C[C@H](CCC(=O)NCCS(=O)(=O)[O-])[C@H]1CC[C@H]2[C@@H]3[C@H](O)[C@H](O)[C@@H]4C[C@H](O)CC[C@]4(C)[C@H]3CC[C@]12C
- oxidized [NADPH--hemoprotein reductase]: GENERIC:11965; reactive part FMN (CHEBI:58210)
- H2O [water]: CHEBI:15377; formula H2O, charge 0; SMILES O
- H(+) [hydron]: CHEBI:15378; formula H, charge 1; SMILES [H+]
Reaction SMILES (left to right): [H][C@@]12C[C@H](O)CC[C@]1(C)[C@@]1([H])CC[C@@]3(C)[C@@]([H])(CC[C@]3([H])[C@H](C)CCC(=O)NCCS(=O)(=O)[O-])[C@]1([H])[C@H](O)C2.CC1=C(C)C=C2C(=C1)NC1=C(NC(=O)NC1=O)N2C[C@H](O)[C@H](O)[C@H](O)COP(=O)([O-])[O-].O=O>>[H][C@@]12CC[C@]([H])([C@H](C)CCC(=O)NCCS(=O)(=O)[O-])[C@@]1(C)CC[C@]1([H])[C@@]3(C)CC[C@@H](O)C[C@@]3([H])[C@@H](O)[C@@H](O)[C@@]21[H].CC1=C(C)C=C2C(=C1)/N=C1/C(=O)[N-]C(=O)N=C1N2C[C@H](O)[C@H](O)[C@H](O)COP(=O)([O-])[O-].[H]O[H].[H+]
Status: approved, chemically balanced.

Enzymes curated in Swiss-Prot (1 proteins, 1 organisms):
- Sus scrofa (Pig): CYP4A21 (Q9GJX5; experimental; PMID:11113117, PMID:3095476)

Literature: PMID:3095476, PMID:7649186, PMID:11159812, PMID:14643796

Enzyme classification: EC 1.14.14.57, taurochenodeoxycholate 6alpha-hydroxylase
Gene Ontology function: GO:0033780 taurochenodeoxycholate 6alpha-hydroxylase activity
Cross-references: MetaCyc RXN-7976; KEGG R07205
Rhea entry RHEA:17857.
